Caption: Proposed mechanisms underlying nitroglycerin (GTN)-induced endothelial dysfunction. GTN treatment causes a decrease in Ser1177 () and an increase in Tyr657 () and Thr495 () phosphorylation of the eNOS, leading to a decreased activity (eventually also uncoupling). In addition, the key enzyme of the de novo synthetic pathway of the eNOS cofactor, tetrahydrobiopterin (BH4), by GTP cyclohydrolase-1 (GCH-1) is downregulated by chronic GTN treatment (), also leading to a dysfunctional, superoxide (O2•−)-producing nitric oxide synthase. S-glutathionylation, a novel regulatory pathway of eNOS, is increased in the setting of tolerance (). The endogenous inhibitor of eNOS, ADMA, is upregulated in response to oxidative stress conditions (). All of these adverse regulatory pathways that are activated by GTN are normalized by telmisartan therapy. In addition, downstream of eNOS, the •NO receptor, sGC, is desensitized by GTN-mediated S-nitrosation and potentially S-oxidation and/or oxidative depletion of heme (). ADMA, asymmetric dimethylarginine; Akt, protein kinase B; CaM, calmodulin; eNOS, endothelial nitric oxide synthase; FAD, flavin adenine dinucleotide; FMN, flavin mononucleotide; GSSG, glutathione disulfide (oxidized glutathione); Heme, heme moiety (iron porphyrin); PYK-2, protein tyrosine kinase-2. Modified from Knorr et al. () with permission of the publisher. Copyright © 2011, Wolters Kluwer Health. To see this illustration in color, the reader is referred to the web version of this article at www.liebertpub.com/ars
Paper: Organic Nitrate Therapy, Nitrate Tolerance, and Nitrate-Induced Endothelial Dysfunction: Emphasis on Redox Biology and Oxidative Stress. Andreas Daiber, et al. Antioxid Redox Signal. 2015 Oct 10;23(11):899-942. PMC4752190, FIG. 19.
Pathway figure: Organic Nitrate Therapy, Nitrate Tolerance, and Nitrate-Induced Endothelial Dysfunction: Emphasis on Redox Biology and Oxidative Stress
